D-Galactono-1,5-lactone + H2O <=> D-Galactonate
KEGG reaction R10604

## Equation
D-Galactono-1,5-lactone + H2O <=> D-Galactonate

## Compounds
  H2O (C00001, H2O)
  D-Galactonate (C00880, C6H12O7)
  D-Galactono-1,5-lactone (C02669, C6H10O6)

## Substrate-product pairs
  D-Galactonate / D-Galactono-1,5-lactone (RC00537)

## Pathways
  Galactose metabolism (map00052)

## Cross-references
  RHEA: 59311
